# miRNA RISC complex, TNRC6C variant
Organism: Homo sapiens
Complex Portal accession: CPX-8625

Incorporates one strand of a micro RNA (miRNA) and uses this as a template for recognizing complementary mRNA. During strand selection, one of the miRNA strands is selected and anchored into the AGO protein, while the other strand is unwound and targeted for degradation, a process which involved a nick created by AGO2 to which the C3PO complex (CPX-890) is recruited. Base-pairing complementation by the guide strand binds the RISC complex to its target mRNA. Binding to a perfectly complementary mRNA generally results in silencing due to endonucleolytic cleavage of the mRNA specifically by AGO2. Binding of RISC to a partially complementary mRNA results in silencing through inhibition of translation which does not require endonuclease activity.The TNRC6 scaffolding protein acts to recruit other proteins which repress the translation of the target mRNA and accelerate mRNA decay.

Properties: One TNRC6 protein can interact with up to three AGO proteins to increase dwell-time on a target mRNA and facilitate cooperativity in miRNA-mediated gene silencing. AGO2 is the only AGO protein that contains endonucleolytic activity, while AGO1, AGO3 and AGO4 induce translational repression. AGO can selectively bind the 5' end of one of the strands of the miRNA duplex in the binding pocket between its MID and PIWI domains, with a preference for the strand with less 5' end thermodynamic stability

Gene Ontology: RISC complex (GO:0016442); miRNA processing (GO:0035196); pre-miRNA binding (GO:0070883)

Components:
1. AGO3 (Protein argonaute-3, UniProt Q9H9G7)
2. TNRC6C (Trinucleotide repeat-containing gene 6C protein, UniProt Q9HCJ0-1)
3. AGO4 (Protein argonaute-4, UniProt Q9HCK5)
4. AGO2 (Protein argonaute-2, UniProt Q9UKV8)
5. AGO1 (Protein argonaute-1, UniProt Q9UL18)

EC: 3.1.26.n2
hu.MAP: huMAP3_11083.1, huMAP3_08333.1, huMAP3_03182.1, huMAP3_13637.1, huMAP3_09102.1
Evidence: biological system reconstruction evidence based on inference from background scientific knowledge used in manual assertion (ECO:0005547)
References: PMID 28781232, PMID 37169394